Relations of Homo sapiens HAPSTR1 in Comparative Toxicogenomics Database, through Pathway Commons
Pathway Commons computed the links between genes from records about chemicals. Many just mean that two genes share a chemical or a treatment in the cited papers.

HAPSTR1 has its expression controlled by NOG [PMID 27188386]; TP53 [PMID 19946333].
HAPSTR1 is affected by (-)-epigallocatechin 3-gallate [PMID 22079256]; 17beta-estradiol [PMID 23019147]; 2,2',4,4'-Tetrabromodiphenyl ether [PMID 19095052, 32653021]; Silver [PMID 26014281]; Zinc deficiency [PMID 18593933]; acrolein [PMID 32699268]; aflatoxin B1 [PMID 27153756]; alpha-pinene [PMID 32699268]; benzo[a]pyrene [PMID 27901495]; cadmium atom [PMID 35301059]; crocidolite asbestos [PMID 18687144]; cyclosporin A [PMID 20106945, 25562108]; deguelin [PMID 33512557]; dorsomorphin [PMID 27188386]; fenpyroximate [PMID 33512557]; methylmercury chloride [PMID 26272509, 27188386]; naphthoquinone [PMID 23811387]; nickel atom [PMID 25583101]; ozone [PMID 32699268]; paracetamol [PMID 21420995, 29067470, 33387578]; potassium chromate [PMID 22079256]; temozolomide [PMID 31758290]; torcetrapib [PMID 23228038]; urethane [PMID 28818685]; valproic acid [PMID 25979313, 27188386, 29154799].
HAPSTR1 is affected by volatile organic compound [PMID 32699268].